# galactitol:NADP+ 1-oxidoreductase
KEGG reaction R01095

## Equation
D-Galactose + NADPH + H+ <=> Galactitol + NADP+

## Compounds
* NADPH (C00005, C21H30N7O17P3)
* NADP+ (C00006, C21H29N7O17P3)
* H+ (C00080, H)
* D-Galactose (C00124, C6H12O6)
* Galactitol (C01697, C6H14O6)

## Substrate-product pairs
* NADPH / NADP+ (RC00001)
* D-Galactose / Galactitol (RC00108)

## Pathways
* Galactose metabolism (map00052)
* Metabolic pathways (map01100)

## Enzymes
* aldose reductase (EC 1.1.1.21)

## Orthologs
* aldehyde reductase (AKR1B, K00011): human AKR1B1, AKR1B15, AKR1B10

## Comment
* NADH (see R01093)

## Cross-references
* RHEA: 37970
